Organism: Escherichia coli
Category: Drug Action

## Summary
Cephaloglycin is a cephalorsporin antibiotic that is no longer commonly used. Cephaloglycin exhibits an anti-bacterial mechanism of action. It works by binding to and inhibiting bacterial penicillin-binding proteins (PBPs). Upon binding to PBPs, ertapenem inhibits bacterial cell wall synthesis by interfering with the lengthening and strengthening of the peptidoglycan portion of the cell wall, thereby inhibiting cell wall synthesis.

## Proteins
Penicillin-binding protein 1A (mrcA, P02918)

## Compounds and other labels in the diagram
Cephaloglycin; D-Alanine; D-Aspartic acid; Penicillin; Peptide

## References
PMID 29126136, PMID 32119447

Pathway: Cephaloglycin Action Pathway (PW176955)